MNXR144401: cyanohydrin beta-glucosyltransferase

Reaction: UDP + 3-Methyl-3-butenyl beta-D-glucoside = UDP-alpha-D-glucose + isopentenyl alcohol
Not balanced or not checked.
Compounds:
- UDP (MNXM1102128; chebi:58223), C9H11N2O12P2, charge -3, SMILES O=C1C=CN([C@@H]2O[C@H](COP(=O)([O-])OP(=O)([O-])[O-])[C@@H](O)[C@H]2O)C(=O)N1
- 3-Methyl-3-butenyl beta-D-glucoside (MNXM166202; sabiorkM:28859)
- UDP-alpha-D-glucose (MNXM1364019; chebi:58885), C15H22N2O17P2, charge -2, SMILES O=C1C=CN([C@@H]2O[C@H](COP(=O)([O-])OP(=O)([O-])O[C@H]3O[C@H](CO)[C@@H](O)[C@H](O)[C@H]3O)[C@@H](O)[C@H]2O)C(=O)N1
- isopentenyl alcohol (MNXM58111; chebi:62898), C5H10O, charge 0, SMILES C=C(C)CCO
EC numbers: 2.4.1.85 (cyanohydrin beta-glucosyltransferase)

The same reaction in each source database:
- SABIO-RK 13490: UDPglucose + 3-Methyl-3-buten-1-ol = UDP + 3-Methyl-3-butenyl beta-D-glucoside
